Pathway figure: Retinoic Acid Receptor Gamma (RARG) Promotes Cartilage Destruction through Positive Feedback Activation of NFKB Pathway in Human Osteoarthritis
Paper: Retinoic Acid Receptor Gamma (RARγ) Promotes Cartilage Destruction through Positive Feedback Activation of NF-κB Pathway in Human Osteoarthritis. Yue-Wei Yu, et al. Mediators Inflamm. 2022;2022:1875736. PMC9663240, F7
Candidate Homo sapiens genes, from OCR of the figure and alias matching: CD40, ARHGEF7, ASCC1, H3P40, RELA, SYT1, GORASP1, WNK1, IKBKG, CHUK, IKBKB, TNF, PLXNB1, SELENOP, MMEL1

Caption: (a) Illustrate the mechanism of the study. When OA occurs, synovial fibroblasts secrete the validation factor TNF-α into the articular cavity, which promotes the activation of TNF-α signaling pathway in chondrocytes and leads to an increased expression of RARγ downstream. The increased expression of RARγ in chondrocytes in turn assists the activation of NF-κB signaling pathway, thus forming a positive feedback loop that leads to downstream gene expression related to cartilage matrix degradation and inflammation, thus aggravating the development of OA.
